Organism: Endomicrobium trichonymphae

Sub-pathway: AMP from IMP
Step 1 of 2: Adenylosuccinate synthetase, gene purA (TGRD_527), UniProt B1H0H8, EC 6.3.4.4
  IMP + L-aspartate + GTP = N(6)-(1,2-dicarboxyethyl)-AMP + GDP + phosphate + 2 H(+) [RHEA:15753]
  Cofactors: Mg(2+)
  Location: Cytoplasm
  Evidence for the pathway: by sequence model

Pathway: AMP biosynthesis via de novo pathway (purine metabolism) in Endomicrobium trichonymphae.
